Pathway figure: Titin domain arrangement in the cardiac sarcomere and connectivity within a mechanical signaling network
Paper: Conformation-regulated mechanosensory control via titin domains in cardiac muscle. Tobias Voelkel, et al. Pflugers Arch. 2011 Jul;462(1):143-154. PMC3114084, F2
Candidate Homo sapiens genes, from OCR of the figure and alias matching: FHL1, FHL2, NBR1

Caption: Titin domain arrangement in the cardiac sarcomere and connectivity within a mechanical signaling network. Shown is the domain structure of the N2BA-titin isoform, but the splice pathway of the N2B isoform is indicated as well (blue line and text). Highlighted are the regions within titin suggested to be involved in mechanosensing: the NH2 terminus in the Z-disk, the N2-B and N2-A/PEVK regions in the I-band, and the COOH terminus in the M-band. Thick dashed lines indicate differential splicing. Small numbers indicate titin domain numbering according to Ref. []. Abbreviations: ERK2 extracellular signal-regulated kinase-2, FHL1/FHL2 four-and-a-half-LIM-domain protein-1 and -2, FN3 domain fibronectin-type-3-like domain of titin, Ig domain immunoglobulin-like domain of titin, MARPs muscle ankyrin repeat proteins, MEK1/2 MAPK/ERK kinase-1 and -2, MLP muscle LIM protein, MURF1/2 muscle-specific RING-finger proteins-1 and -2, NFAT nuclear factor of activated T cells, Nbr1 neighbor of BRCA1 gene-1, P titin phosphorylation site, PKA cAMP-dependent protein kinase-A, PKC Ca2+-dependent protein kinase-Cα, PKG cGMP-dependent protein kinase-G, T-Cap titin-cap (telethonin), us unique sequence of cardiac N2-B region
